Sialic acid-binding immunoglobulin-like lectin 9 as a potential therapeutic target for chronic obstructive pulmonary disease
Sialic acid-binding immunoglobulin-like lectin 9 as a potential therapeutic target for chronic obstructive pulmonary disease. Zi Chen, et al. Chin Med J (Engl). 2021 Apr 5;134(7):757-764. PMC8104259, F2

Sialic acid-binding immunoglobulin-like lectin-9 (Siglec-9) as a regulator in neutrophil apoptotic and autophagic-like cell death. The engagement of Siglec-9 by its ligands can recruit tyrosine phosphatase Src homology-2 domain-containing proteins tyrosine phosphatase-1 (SHP-1) to its intracellular immune receptor tyrosine-based inhibitory motifs (ITIMs). Phosphorylation of SHP-1 is followed by reactive oxygen species (ROS) generation in the absence of proinflammatory cytokines, such as granulocyte macrophage colony-stimulating factor (GM-CSF), leading to neutrophil apoptosis in a caspase-dependent fashion. In compensatory pathway, phosphoinositide 3 kinase (PI3K), the anti-apoptotic signal, might be down-regulated by SHP-1 phosphorylation. In the presence of GM-CSF, neutrophils may undergo a caspase-independent cell death, which is also designated as an autophagic-like cell death. CASP: cysteine-aspartic proteases.

Text mining of the figure suggests these Homo sapiens genes: SIGLEC9, PTPN6, CUX1, CYTIP, CRTAP, PIK3CA, PIK3CB, PIK3CD, PIK3CG, PIK3R3, PIK3R4, PIK3R5, PIK3R6, PIK3R1, PIK3R2, CSF2
